MNXR194216: reaction in the MetaNetX namespace

Reaction: L-alanine (MNXM1105732) + formaldehyde (MNXM1364673) = 2-methyl-L-serine (MNXM1371718)
Mass and charge balanced.

The same reaction in each source database:
- Rhea 64164: 2-methyl-L-serine = L-alanine + formaldehyde
